Ac/N-end rule pathway

21 reactions in ModelSEED biochemistry, ordered through shared intermediates.

1. unnamed reaction (rxn40712): Acetyl-CoA + L-methionyl-L-asparaginyl-Protein <=> CoA + H+. EC 2.3.1.254
2. unnamed reaction (rxn40848): H2O + L-methionyl-L-valyl-Protein <=> L-Methionine + N-terminal-L-valine. EC 3.4.11.18
3. unnamed reaction (rxn45279): Acetyl-CoA + N-terminal-L-valine <=> CoA + H+
4. unnamed reaction (rxn41280): Acetyl-CoA + L-methionyl-L-tryptophanyl-Protein <=> CoA + H+. EC 2.3.1.256
5. unnamed reaction (rxn42405): Acetyl-CoA + L-methionyl-L-glutamyl-Protein <=> CoA + H+
6. unnamed reaction (rxn43094): Acetyl-CoA + L-methionyl-L-phenylalanyl-Protein <=> CoA + H+
7. unnamed reaction (rxn43566): H2O + L-methionyl-L-alanyl-Protein <=> L-Methionine + N-terminal-L-alanine
8. unnamed reaction (rxn42729): Acetyl-CoA + N-terminal-L-alanine <=> CoA + H+ + N-terminal-N-Ac-L-alanine
9. unnamed reaction (rxn44237): Acetyl-CoA + L-methionyl-L-aspartyl-Protein <=> CoA + H+
10. unnamed reaction (rxn45376): H2O + L-methionyl-L-seryl-Protein <=> L-Methionine + N-terminal-L-Serine
11. unnamed reaction (rxn40516): Acetyl-CoA + N-terminal-L-Serine <=> CoA + H+ + N-terminal-N-Ac-L-Serine. EC 2.3.1.255
12. unnamed reaction (rxn45905): H2O + L-methionyl-L-cysteinyl-Protein <=> L-Methionine + N-terminal-L-cysteine
13. unnamed reaction (rxn45056): Acetyl-CoA + N-terminal-L-cysteine <=> CoA + H+ + N-terminal-N-Ac-L-cysteine
14. unnamed reaction (rxn46085): Acetyl-CoA + L-methionyl-L-isoleucyl-Protein <=> CoA + H+
15. unnamed reaction (rxn46703): Acetyl-CoA + L-methionyl-L-tyrosinyl-Protein <=> CoA + H+
16. unnamed reaction (rxn46988): Acetyl-CoA + L-methionyl-L-glutaminyl-Protein <=> CoA + H+
17. unnamed reaction (rxn47052): H2O + L-methionyl-L-threonyl-Protein <=> L-Methionine + Protein-N-terminal-L-threonine
18. unnamed reaction (rxn43909): Acetyl-CoA + Protein-N-terminal-L-threonine <=> CoA + H+ + Protein-N-terminal-N-Ac-L-threonine
19. unnamed reaction (rxn47849): Acetyl-CoA + L-methionyl-L-leucyl-Protein <=> CoA + H+
20. unnamed reaction (rxn48096): H2O + L-methionyl-glycyl-Protein <=> L-Methionine + N-terminal-glycine
21. unnamed reaction (rxn48372): Acetyl-CoA + N-terminal-glycine <=> CoA + H+ + N-terminal-N-Ac-glycine

Classes: Protein Modification; Macromolecule Modification; Metabolic Clusters